(2R)-2-decyl-3-oxotetradecanoate (cpd34217) in ModelSEED biochemistry

formula C24H45O3, charge -1, mass 381.618; SMILES CCCCCCCCCCCC(=O)[C@@H](CCCCCCCCCC)C(=O)[O-]; InChIKey LZCSGXIVRQXJNJ-JOCHJYFZSA-M

MetaCyc CPD-19859

Formed in:
- NADP + (2R,3S)-2-decyl-3-hydroxytetradecanoate <=> NADPH + H+ + (2R)-2-decyl-3-oxotetradecanoate (rxn40671, EC 1.1.1.412)
- H2O + 2 Lauroyl-CoA <=> 2 CoA + H+ + (2R)-2-decyl-3-oxotetradecanoate (rxn42941)